Organism: Natranaerobius thermophilus (strain ATCC BAA-1301 / DSM 18059 / JW/NM-WN-LF)

Sub-pathway: malonyl-CoA from acetyl-CoA
Step 1 of 1: Acetyl-coenzyme A carboxylase carboxyl transferase subunits beta/alpha, gene accD (Nther_0846), UniProt B2A865, EC 2.1.3.15
  N(6)-carboxybiotinyl-L-lysyl-[protein] + acetyl-CoA = N(6)-biotinyl-L-lysyl-[protein] + malonyl-CoA [RHEA:54728]
  Cofactors: Zn(2+)
  Location: Cytoplasm

Pathway: malonyl-CoA biosynthesis (lipid metabolism) in Natranaerobius thermophilus (strain ATCC BAA-1301 / DSM 18059 / JW/NM-WN-LF).
